Curated chemical-gene interactions, Comparative Toxicogenomics Database
Organism: Homo sapiens

The compound results in increased expression of mRNA:
- IL12B, TNF (PMID 33930529)

The compound results in decreased expression of protein:
- NQO1 (PMID 33930529)

Interactions in context:
- SB 203580 inhibits the reaction [the compound results in increased expression of IL12B mRNA] (PMID 33930529)
- sulforaphane inhibits the reaction [the compound results in decreased expression of NQO1 protein] (PMID 33930529)
- SB 203580 inhibits the reaction [the compound results in increased expression of TNF mRNA] (PMID 33930529)

Compound: 2,2-dichloroacetyl chloride (MeSH C053063)
